Regulon: treR regulon
Species: Escherichia coli str. K-12 substr. MG1655
Database: Abasy Atlas
Regulator gene: b4241, DNA-binding transcriptional repressor TreR

Repressed targets (2):
- treC (b4239), trehalose-6-phosphate hydrolase: strong evidence
- treB (b4240), trehalose PTS permease - TreB subunit: strong evidence
